Pathway figure: CD95-dependent non-apoptotic signaling
Paper: Therapeutic approaches targeting CD95L/CD95 signaling in cancer and autoimmune diseases. Vesna Risso, et al. Cell Death Dis. 2022 Mar;13(3):248. PMC8931059, F3
Automatic matches of the figure's words to Homo sapiens gene names (unchecked): MTOR, PTEN, PLCG1, ORAI1

Caption: Representation of the CD95-mediated unconventional or non-apoptotic pathways. The interaction between CD95 and its ligand CD95L recruits several adaptor proteins leading to the activation of the MAPK, NF-κB and PI3K pathways. The MAPK pathway requires a cascade of phosphorylations to eventually activate ERK, allowing its translocation to the nucleus where it induces the transcription of pro-survival/proliferation/pro-inflammatory genes. The NF-κB heterodimer is kept inactive by IκB, which after IKK-mediated phosphorylation releases NF-κB allowing its translocation to the nucleus where it promotes the transcription of pro-inflammtory/proliferation/migration genes. The PI3K/Akt and PLCy1 pathways are functionally linked in triggering the cell migration. Active PLCy1 participates in the elevation of cytoplasmic calcium levels, which then leads the activation of biochemical pathways that leads to cell proliferation, survival and migration through the phosphorylation and activation of Akt.
